# KAR
Type: protein family
Organism: Homo sapiens
Identifier: SIGNOR-PF57
Members: GRIK1, GRIK2, GRIK3, GRIK4, GRIK5

Curated causal relations that act on it:
glutamic acid (small molecule) up-regulates the activity of KAR (protein family) by chemical activation.
  Evidence (PMID 15919192; Homo sapiens): Glutamate receptor ion channels mediate excitatory responses at the majority of CNS synapses. The glutamate receptor ion channels (iGluRs) are abundantly expressed in the brain and spinal cord and mediate responses at the vast majority of excitatory synapses. Mammalian iGluRs are encoded by 18 genes that assemble to form four major families, the AMPA, kainate, NMDA and delta receptors. There are four AMPA receptor genes (GluR1–4); five kainate receptor genes (GluR5–7, plus KA1 and KA2); seven NMDA receptor genes (NR1, NR2A-D, NR3A and NR3B); and two delta subunits.